ModelSEED biochemistry: compounds

6-beta-Iodopenicillanate (cpd25614): formula C8H9INO3S, charge -1, mass 327.0; SMILES CC1(C)S[C@@H]2[C@H](I)C(=O)N2[C@H]1C(=O)[O-]; InChIKey XWDSFLSFDJZQTM-ALEPSDHESA-M; synonyms 6-beta-Iodopenicillanic acid; 6-iodopenicillanic acid; MetaCyc CPD-9236
internal aldimine (cpd25620): formula C8H9N2O5PR, charge -1; SMILES *[N+]1=CC2:C(COP(=O)(=O)[O-]):C:N:C(C):C:2[O-]~[H]1; MetaCyc CPD-9266
PCSO (cpd25623): formula C6H13NO3S, charge 0, mass 179.0; SMILES CCCS(=O)C[C@H]([NH3+])C(=O)[O-]; InChIKey JZKMSAGUCSIIAH-ITZCMCNPSA-N; synonyms S-propyl-L-cysteine sulfoxide; propiin; MetaCyc CPD-9278
n-nonane (cpd25625): formula C9H20, charge 0, mass 128.0; SMILES CCCCCCCCC; InChIKey BKIMMITUMNQMOS-UHFFFAOYSA-N; synonyms nonane; MetaCyc CPD-9284
n-heptane (cpd25627): formula C7H16, charge 0, mass 100.0; SMILES CCCCCCC; InChIKey IMNFDUFMRHMDMM-UHFFFAOYSA-N; synonyms heptane; MetaCyc CPD-9286
n-decane (cpd25628): formula C10H22, charge 0, mass 142.0; SMILES CCCCCCCCCC; InChIKey DIOQZVSQGTUSAI-UHFFFAOYSA-N; synonyms decane; MetaCyc CPD-9287
n-undecane (cpd25629): formula C11H24, charge 0, mass 156.0; SMILES CCCCCCCCCCC; InChIKey RSJKGSCJYJTIGS-UHFFFAOYSA-N; synonyms undecane; MetaCyc CPD-9289
N-acetyl-(L)-arginine (cpd25630): formula C8H16N4O3, charge 0, mass 216.0; SMILES CC(=O)N[C@@H](CCC[NH+]=C(N)N)C(=O)[O-]; InChIKey SNEIUMQYRCDYCH-LURJTMIESA-N; synonyms N-acetyl-L-arginine; N-alpha-L-acetyl-arginine; N2-Acetyl-L-arginine; MetaCyc CPD-9291
(3R)-hydroxy-N-acetyl-(L)-arginine (cpd25631): formula C8H16N4O4, charge 0, mass 232.0; SMILES CC(=O)N[C@H](C(=O)[O-])[C@H](O)CC[NH+]=C(N)N; InChIKey YBWBVAVHEWQYMK-RITPCOANSA-N; synonyms (3R)-N-acetyl-3-hydroxy-L-arginine; MetaCyc CPD-9292
S-allylmercapto-L-cysteine (cpd25633): formula C6H11NO2S2, charge 0, mass 163.0; SMILES C=CCSSC[C@H]([NH3+])C(=O)[O-]; InChIKey WYQZZUUUOXNSCS-YFKPBYRVSA-N; MetaCyc CPD-9294
thiosulfinate (cpd25638): formula C6H10OS2, charge 0, mass 163.0; SMILES C/C=C/SS(=O)/C=C/C; InChIKey GYJUUWJKEUIYPF-GGWOSOGESA-N; synonyms (E,E)-S-prop-1-en-1-yl prop-1-ene-1-sulfinothioate; 1-hydroxy-1,2-di[(1E)-1-propen-1-yl]disulfanium; MetaCyc CPD-9306; ChEBI 183507; reaction: 2 1-propenylsulfenate => H2O + thiosulfinate (rxn25228)
Bimethyl (cpd25641): formula C2H6, charge 0, mass 30.0; SMILES CC; InChIKey OTMSDBZUPAUEDD-UHFFFAOYSA-N; synonyms Dimethyl; Ethyl Group; Methylmethane; dimethyl; ethane; methylmethane; MetaCyc CPD-9312; reaction: L-Cysteine + Bimethyl => 2 H+ + 3-(Ethylthio)alanine (rxn25232)
1-Cyclopropene (cpd25642): formula C3H4, charge 0, mass 40.0; SMILES C1=CC1; InChIKey OOXWYYGXTJLWHA-UHFFFAOYSA-N; synonyms Cyclopropenylidene; cyclopropene; MetaCyc CPD-9315; reaction: S-Allyl-L-cysteine => L-Cysteine + 1-Cyclopropene (rxn25231)
3-amino-3-oxopropanoate (cpd25643): formula C3H4NO3, charge -1, mass 103.0; SMILES NC(=O)CC(=O)[O-]; InChIKey CGJMROBVSBIBKP-UHFFFAOYSA-M; synonyms malonamate; MetaCyc CPD-9326; reaction: ATP + CoA + 3-amino-3-oxopropanoate <=> PPi + AMP + Malonamoyl-CoA (rxn46778)
nornorcapsaicin (cpd25644): formula C16H23NO3, charge 0, mass 277.0; SMILES COc1cc(CNC(=O)CC/C=C/C(C)C)ccc1O; InChIKey UTTHCQMKBGTYNK-GQCTYLIASA-N; MetaCyc CPD-9330; reaction: Vanillylamine + (4E)-6-methylhept-4-enoyl-CoA <=> CoA + H+ + nornorcapsaicin (rxn57376)
nornordihydrocapsaicin (cpd25645): formula C16H25NO3, charge 0, mass 279.0; SMILES COc1cc(CNC(=O)CCCCC(C)C)ccc1O; InChIKey WQFXXCXOXXAOII-UHFFFAOYSA-N; MetaCyc CPD-9332
homodihydrocapsaicin (cpd25646): formula C19H31NO3, charge 0, mass 321.0; SMILES COc1cc(CNC(=O)CCCCCCCC(C)C)ccc1O; InChIKey AKDLSISGGARWFP-UHFFFAOYSA-N; MetaCyc CPD-9333; reaction: Vanillylamine + 9-methyldecanoyl-CoA <=> CoA + H+ + homodihydrocapsaicin (rxn57895)
5-azacytosine (cpd25647): formula C3H4N4O, charge 0, mass 112.0; SMILES Nc1nc(=O)nc[nH]1; InChIKey MFEFTTYGMZOIKO-UHFFFAOYSA-N; MetaCyc CPD-9334
N-methylammelide (cpd25648): formula C4H5N4O2, charge -1, mass 142.0; SMILES CNc1nc(=O)[n-]c(=O)[nH]1; InChIKey KYGWHIMMSIVKRA-UHFFFAOYSA-M; MetaCyc CPD-9335
N-dimethylammelide (cpd25649): formula C5H9N5O, charge 0, mass 155.0; SMILES CN(C)c1nc(=O)nc(N)[nH]1; InChIKey CPBYSBMOJQTYIZ-UHFFFAOYSA-N; MetaCyc CPD-9336
(Z,E)-alpha-farnesene (cpd25650): formula C15H24, charge 0, mass 204.0; SMILES C=C/C(C)=C\C/C=C(\C)CCC=C(C)C; InChIKey CXENHBSYCFFKJS-OXYODPPFSA-N; synonyms (3Z,6E)-3,7,11-trimethyldodeca-1,3,6,10-tetraene; cis-alpha-farnesene; MetaCyc CPD-9338; reaction: Farnesyldiphosphate => PPi + (Z,E)-alpha-farnesene (rxn25240)
ametryn sulfoxide (cpd25651): formula C9H17N5OS, charge 0, mass 243.0; SMILES CCNc1nc(NC(C)C)nc(S(C)=O)n1; InChIKey LKFFHIOAQPRPCO-UHFFFAOYSA-N; synonyms ametryne sulfoxide; MetaCyc CPD-9345
N-methylisocyanurate (cpd25652): formula C4H5N3O3, charge 0, mass 143.0; SMILES Cn1c(=O)[nH]c(=O)[nH]c1=O; InChIKey JKFBDXNBNZXCCV-UHFFFAOYSA-N; MetaCyc CPD-9346
2,4,6-triaminopyrimidine (cpd25653): formula C4H8N5, charge 1, mass 125.0; SMILES Nc1cc(N)[nH+]c(N)n1; InChIKey JTTIOYHBNXDJOD-UHFFFAOYSA-O; synonyms AAAT; MetaCyc CPD-9357
2,6-Diamino-4-chloropyrimidine (cpd25654): formula C4H5ClN4, charge 0, mass 144.0; SMILES Nc1cc(Cl)nc(N)n1; InChIKey QJIUMVUZDYPQRT-UHFFFAOYSA-N; synonyms 4-chloro-2,6-diaminopyrimidine; 6-Chloropyrimidine-2,4-diamine; CAAP; MetaCyc CPD-9358
2-hydroxy-4-isopropylamino-6-amino-s-triazine (cpd25655): formula C6H11N5O, charge 0, mass 169.0; SMILES CC(C)Nc1nc(=O)nc(N)[nH]1; InChIKey GCKLGRUZDXSATG-UHFFFAOYSA-N; MetaCyc CPD-9368; reaction: H2O + Deethylatrazine <=> H+ + Cl- + 2-hydroxy-4-isopropylamino-6-amino-s-triazine (rxn20727)
1-aminopropane (cpd25661): formula C3H10N, charge 1, mass 59.0; SMILES CCC[NH3+]; InChIKey WGYKZJWCGVVSQN-UHFFFAOYSA-O; synonyms 1-propanamine; n-propylamine; mono-n-propylamine; propan-1-amine; propylamine; MetaCyc CPD-9379
Methyl glycinate (cpd25663): formula C3H8NO2, charge 1, mass 89.0; SMILES COC(=O)C[NH3+]; InChIKey KQSSATDQUYCRGS-UHFFFAOYSA-O; synonyms glycine methyl ester; MetaCyc CPD-9383
gamma-glutamyl-p-nitroanilide (cpd25664): formula C11H13N3O5, charge 0, mass 267.0; SMILES [NH3+][C@@H](CCC(=O)Nc1ccc([N+](=O)[O-])cc1)C(=O)[O-]; InChIKey WMZTYIRRBCGARG-VIFPVBQESA-N; synonyms gamma-glutamyl-p-nitroaniline; MetaCyc CPD-9385; reaction: Glycylglycine + gamma-glutamyl-p-nitroanilide <=> H+ + p-Nitroaniline + gamma-L-Glu-Gly-Gly (rxn42638)
D-aminoadipate (cpd25674): formula C6H10NO4, charge -1, mass 161.0; SMILES [NH3+][C@H](CCCC(=O)[O-])C(=O)[O-]; InChIKey OYIFNHCXNCRBQI-SCSAIBSYSA-M; MetaCyc CPD-9400
(2S,5S)-5-carboxyethyl proline (cpd25675): formula C8H12NO4, charge -1, mass 187.0; SMILES O=C([O-])CC[C@@H]1CC[C@@H](C(=O)[O-])[NH2+]1; InChIKey ZASXUESHZGBSOD-WDSKDSINSA-M; MetaCyc CPD-9401
(2S,5R)-5-carboxymethyl proline (cpd25676): formula C7H10NO4, charge -1, mass 173.0; SMILES O=C([O-])C[C@H]1CC[C@@H](C(=O)[O-])[NH2+]1; InChIKey LIZWYFXJOOUDNV-UHNVWZDZSA-M; MetaCyc CPD-9402
(2R,5R)-5-carboxymethyl proline (cpd25677): formula C7H10NO4, charge -1, mass 173.0; SMILES O=C([O-])C[C@H]1CC[C@H](C(=O)[O-])[NH2+]1; InChIKey LIZWYFXJOOUDNV-RFZPGFLSSA-M; MetaCyc CPD-9403
3-(carboxymethyl-amino)-propionate (cpd25678): formula C5H8NO4, charge -1, mass 147.0; SMILES O=C([O-])CC[NH2+]CC(=O)[O-]; InChIKey GAUBNQMYYJLWNF-UHFFFAOYSA-M; synonyms 3-(carboxymethyl-amino)-propanoate; MetaCyc CPD-9405
adenosine 5'-propyl phosphate (cpd25684): formula C13H19N5O7P, charge -1, mass 389.0; SMILES CCCOP(=O)([O-])OC[C@H]1O[C@@H](n2cnc3c(N)ncnc32)[C@H](O)[C@@H]1O; InChIKey XAMXMSZRQHPMRX-QYVSTXNMSA-M; MetaCyc CPD-9429
propionyl-AMP (cpd25686): formula C14H19N5O8P, charge -1, mass 417.0; SMILES CCCC(=O)OP(=O)([O-])OCC1OC(n2cnc3c(N)ncnc32)[C@H](O)[C@@H]1O; InChIKey HXYASMGHIVHQEN-MEKHUTDWSA-M; MetaCyc CPD-9430
(2R)-4-malyl-CoA (cpd25689): formula C25H35N7O20P3S, charge -5, mass 883.0; SMILES CC(C)(COP(=O)([O-])OP(=O)([O-])OC[C@H]1O[C@@H](n2cnc3c(N)ncnc32)[C@H](O)[C@@H]1OP(=O)([O-])[O-])[C@@H](O)C(=O)NCCC(=O)NCCSC(=O)C[C@@H](O)C(=O)[O-]; InChIKey HJQWLHMLMCDAEL-UEOCDHLLSA-I; synonyms (3R)-3-carboxylato-3-hydroxypropanoyl-coenzyme A(5-); (R)-malyl-CoA; (R)-malyl-coenzyme A(5-); 3'-phosphonatoadenosine 5'-{3-[(3R)-4-({3-[(2-{[(3R)-3-carboxylato-3-hydroxypropanoyl]sulfanyl}ethyl)amino]-3-oxopropyl}amino)-3-hydroxy-2,2-dimethyl-4-oxobutyl] diphosphate}; D-malyl-CoA; D-malyl-CoA(5-); D-malyl-coenzyme A(5-); MetaCyc CPD-9449; ChEBI 77427; reaction: Succinyl-CoA + D-Malate <=> Succinate + (2R)-4-malyl-CoA (rxn44317)
3-Glc-hederagenin (cpd25702): formula C36H57O9, charge -1, mass 634.0; SMILES CC1(C)CC[C@]2(C(=O)[O-])CC[C@]3(C)C(=CC[C@@H]4[C@@]5(C)CC[C@H](O[C@@H]6O[C@H](CO)[C@@H](O)[C@H](O)[C@H]6O)[C@@](C)(CO)[C@@H]5CC[C@]43C)[C@@H]2C1; InChIKey CCDRPBGPIXPGRW-DLQTVUGOSA-M; synonyms hederagenin-3-O-beta-D-glucoside; hederagenin-3-O-glucoside; MetaCyc CPD-9484; reaction: UDP-glucose + (3-beta,4-alpha)-3,23-Dihydroxyolean-12-en-28-oic acid <=> UDP + H+ + 3-Glc-hederagenin (rxn37397)
23-Glc-medicagenic acid (cpd25703): formula C36H55O11, charge -1, mass 664.0; SMILES CC1(C)CC[C@]2(C(=O)[O-])CC[C@]3(C)C(=CC[C@@H]4[C@@]5(C)C[C@H](O)[C@H](O)[C@@](C)(C(=O)O[C@@H]6O[C@H](CO)[C@@H](O)[C@H](O)[C@H]6O)[C@@H]5CC[C@]43C)[C@@H]2C1; InChIKey GMVJAWSHKWFNPN-HXZZEOLJSA-M; synonyms medicagenate-23-O-B-glucoside; medicagenate-23-O-beta-D-glucoside; medicagenate-23-O-beta-glucoside; medicagenic acid-23-O-beta-glucoside; MetaCyc CPD-9486; reaction: UDP-glucose + 2-beta,3-beta-Dihydroxyolean-12-ene-23,28-dioic acid <=> UDP + 23-Glc-medicagenic acid (rxn37395)
28-Glc-medicagenic acid (cpd25704): formula C36H54O11, charge -2, mass 664.0; SMILES CC1(C)CC[C@]2(C(=O)[O-])CC[C@]3(C)C(=CC[C@@H]4[C@@]5(C)C[C@H](O)[C@H](O[C@@H]6O[C@H](CO)[C@@H](O)[C@H](O)[C@H]6O)[C@@](C)(C(=O)[O-])[C@@H]5CC[C@]43C)[C@@H]2C1; InChIKey XCHARIIIZLLEBL-HXZZEOLJSA-L; synonyms medicagenate-28-O-B-glucoside; medicagenate-28-O-beta-D-glucoside; medicagenate-28-O-beta-glucoside; medicagenic acid-28-O-beta-glucoside; MetaCyc CPD-9487; reaction: UDP-glucose + 2-beta,3-beta-Dihydroxyolean-12-ene-23,28-dioic acid <=> UDP + H+ + 28-Glc-medicagenic acid (rxn37396)
28-Glc-hederagenin (cpd25705): formula C36H58O9, charge 0, mass 634.0; SMILES CC1(C)CC[C@]2(C(=O)O[C@@H]3O[C@H](CO)[C@@H](O)[C@H](O)[C@H]3O)CC[C@]3(C)C(=CC[C@@H]4[C@@]5(C)CC[C@H](O)[C@@](C)(CO)[C@@H]5CC[C@]43C)[C@@H]2C1; InChIKey WJMMBVSOQPALFO-DLQTVUGOSA-N; synonyms hederagenin-28-O-B-glucoside; hederagenin-28-O-beta-D-glucoside; hederagenin-28-O-beta-glucoside; MetaCyc CPD-9488; reaction: UDP-glucose + (3-beta,4-alpha)-3,23-Dihydroxyolean-12-en-28-oic acid <=> UDP + 28-Glc-hederagenin (rxn37398)
3-Glc-soyasapogenol B (cpd25706): formula C36H60O8, charge 0, mass 620.0; SMILES CC1(C)C[C@@H](O)[C@]2(C)CC[C@]3(C)C(=CC[C@@H]4[C@@]5(C)CC[C@H](O[C@@H]6O[C@H](CO)[C@@H](O)[C@H](O)[C@H]6O)[C@](C)(CO)[C@@H]5CC[C@]43C)[C@@H]2C1; InChIKey SOMDRJIVEKIXDG-DYJSFFMXSA-N; synonyms soyasapogenol B-3-O-B-glucoside; soyasapogenol B-3-O-beta-D-glucoside; soyasapogenol B-3-O-beta-glucoside; MetaCyc CPD-9489; reaction: UDP-glucose + Soyasapogenol B <=> UDP + H+ + 3-Glc-soyasapogenol B (rxn37399)
22-Glc-soyasapogenol B (cpd25707): formula C36H60O8, charge 0, mass 620.0; SMILES CC1(C)C[C@@H](O[C@@H]2O[C@H](CO)[C@@H](O)[C@H](O)[C@H]2O)[C@]2(C)CC[C@]3(C)C(=CC[C@@H]4[C@@]5(C)CC[C@H](O)[C@](C)(CO)[C@@H]5CC[C@]43C)[C@@H]2C1; InChIKey BDZLOOXOTLDZJX-JDHOOSEQSA-N; synonyms soyasapogenol B-22-O-B-glucoside; soyasapogenol B-22-O-beta-D-glucoside; soyasapogenol B-22-O-beta-glucoside; MetaCyc CPD-9490; reaction: UDP-glucose + Soyasapogenol B <=> UDP + H+ + 22-Glc-soyasapogenol B (rxn37400)
23-Glc-soyasapogenol B (cpd25708): formula C36H60O8, charge 0, mass 620.0; SMILES CC1(C)C[C@@H](O)[C@]2(C)CC[C@]3(C)C(=CC[C@@H]4[C@@]5(C)CC[C@H](O)[C@](C)(CO[C@@H]6O[C@H](CO)[C@@H](O)[C@H](O)[C@H]6O)[C@@H]5CC[C@]43C)[C@@H]2C1; InChIKey YTOCWWQIMKHRPX-LMOAGLASSA-N; synonyms soyasapogenol-B-23-O-B-D-glucoside; soyasapogenol-B-23-O-beta-D-glucoside; MetaCyc CPD-9491; reaction: UDP-glucose + Soyasapogenol B <=> UDP + H+ + 23-Glc-soyasapogenol B (rxn37401)